MNXR161611: Phospholipid: diacylglycerol acyltransferase (14:0/20:5(5Z,8Z,11Z,14Z,17Z)/20:4(5Z,8Z,11Z,14Z))

Reaction: 1,2-Diacyl-sn-glycerol(14:0/20:5(5Z,8Z,11Z,14Z,17Z)) + Phosphatidylethanolamine(14:0/20:4(5Z,8Z,11Z,14Z)) = Triacylglycerol (14:0/20:5(5Z,8Z,11Z,14Z,17Z)/20:4(5Z,8Z,11Z,14Z)) + 1-tetradecanoyl-sn-glycero-3-phosphoethanolamine
Not balanced or not checked.
Compounds:
- 1,2-Diacyl-sn-glycerol(14:0/20:5(5Z,8Z,11Z,14Z,17Z)) (MNXM1091508; biggM:12dgr140205n3)
- Phosphatidylethanolamine(14:0/20:4(5Z,8Z,11Z,14Z)) (MNXM1093842; biggM:pe140204n6)
- Triacylglycerol (14:0/20:5(5Z,8Z,11Z,14Z,17Z)/20:4(5Z,8Z,11Z,14Z)) (MNXM1094168; biggM:tag140205n3204n6)
- 1-tetradecanoyl-sn-glycero-3-phosphoethanolamine (MNXM1369092; chebi:84299), C19H40NO7P, charge 0, SMILES CCCCCCCCCCCCCC(=O)OC[C@@H](O)COP(=O)([O-])OCC[NH3+]

The same reaction in each source database:
- BiGG PLDAGAT_MYRS_EPA_ARA_PE_9_c (Phospholipid: diacylglycerol acyltransferase (14:0/20:5(5Z,8Z,11Z,14Z,17Z)/20:4(5Z,8Z,11Z,14Z))): 1-Acyl-sn-glycero-3-phosphoethanolamine (n-C14:0) + Triacylglycerol (14:0/20:5(5Z,8Z,11Z,14Z,17Z)/20:4(5Z,8Z,11Z,14Z)) = 1,2-Diacyl-sn-glycerol(14:0/20:5(5Z,8Z,11Z,14Z,17Z)) + Phosphatidylethanolamine(14:0/20:4(5Z,8Z,11Z,14Z))
